Organism: Bacillus cereus ATCC 14579
Source: RegPrecise 3
Regulator type: RNA regulatory element
Size: 1 genes in 1 operons
Method: comparative genomics reconstruction; positions are relative to the first gene's start codon

Regulated operons:
- rplS. Element: AACGATGTTCCGCTG... at -65 (score 40.1). Genes: rplS (BC3838): LSU ribosomal protein L19p.

Regulon: L19_leader regulon
Biological process: Ribosome biogenesis
Regulator family: RF00556
Regulog: L19_leader - Bacillales
